XRCC1 participates in BER by facilitating transfer of DNA damage
XRCC1 – Strategies for coordinating and assembling a versatile DNA damage response. Robert E. London. DNA Repair (Amst). ;93:102917-102917. PMC7587305, F3

DNA glycosylases and APE1 (green) scan DNA to detect damaged bases and abasic sites. Subsequent to encountering damage, the repair is initiated, and a metastable complex is formed. Encounter with XRCC1-pol β or free pol β facilitates damage release and transfer of the damaged DNA to pol β or to another more appropriate enzyme in the repair pathway (lower left). Occasional unfacilitated dissociation of the protective APE1 or DNA glycosylase from the damage intermediate complex results in an unprotected strand break, followed by PARP1 activation, and recruitment of XRCC1 via the BRCT1-PAR interaction (lower right). Highly basic regions of XRCC1 involved in DNA binding are indicated in blue. Abbreviations: APE1, apurinic/apyrimidinic endonuclease 1; PBB, XRCC1 N-terminal pol β-binding domain.

Possible Homo sapiens genes, matched automatically to the figure's text: XRCC1, LIG3, POLB, PARP1
